Receptor: Notch1
Organism: Rattus norvegicus
Protein name: Neurogenic locus notch homolog protein 1

Ligands in cell-cell communication lists:
1. App (Amyloid-beta precursor protein): listed by ConnectomeDB2025; inferred from the human pair; PMID 16118793
2. Ccn3 (CCN family member 3): listed by ConnectomeDB2025; inferred from the human pair; PMID 12050162, 24308033
3. Cntn1 (Contactin-1): listed by ConnectomeDB2025; inferred from the human pair; PMID 14567914
4. Cntn6 (Contactin-6): listed by ConnectomeDB2025; PMID 15082708
5. Comp (Cartilage oligomeric matrix protein): listed by ConnectomeDB2025; inferred from the human pair; PMID 29981303
6. Dlk1 (Protein delta homolog 1): listed by ConnectomeDB2025; inferred from the human pair; PMID 21419176
7. Dlk2 (Protein delta homolog 2): listed by ConnectomeDB2025; inferred from the human pair; PMID 21419176
8. Dll1 (Delta-like protein 1): listed by ConnectomeDB2025; inferred from the human pair; PMID 11006133, 30289388, 32820046, 9819428
9. Dll4 (Delta-like protein 4): listed by ConnectomeDB2025; inferred from the human pair; PMID 11739188, 16219802, 30289388, 32820046
10. Egfl7 (Epidermal growth factor-like protein 7): listed by ConnectomeDB2025; inferred from the human pair; PMID 19503073
11. Jag1 (Protein jagged-1): listed by ConnectomeDB2025; PMID 11006133, 32820046, 7697721
12. Jag2 (Protein jagged-2 (Fragment)): listed by ConnectomeDB2025; inferred from the human pair; PMID 11006133, 32820046
13. Mfap2: listed by ConnectomeDB2025; PMID 16492672
14. Mfap5: listed by ConnectomeDB2025; PMID 16492672
15. Thbs4 (Thrombospondin-4): listed by ConnectomeDB2025; inferred from the human pair; PMID 23615612